Organism: Homo sapiens
Source: Ramilowski location, location

Members (114):
1. ABCA2, ABCA5, ABCB9, ACP2, ACP3, AP5M1, AP5S1, ARL8A, ARL8B, CCZ1, CCZ1B, CD164, CD1B, CD1D, CD63, CD68, CLCN7, CLN3, CTNS, CUBN, CYB561A3, DRAM1, DRAM2, EVA1A, GAA, GBA1, GLMP, GPR137B, GPR143, HGSNAT, HLA-DMA, HLA-DMB, HLA-DOA, HLA-DOB, HLA-DPA1, HLA-DPB1, HLA-DQA1, HLA-DQA2, HLA-DQB1, HLA-DQB2, HLA-DRA, HLA-DRB1, HLA-DRB5, HPSE, IFITM3, IGF2R, ITM2C, LAMP1, LAMP2, LAMP3
2. LAMTOR1, LAMTOR2, LAPTM5, LITAF, LMBRD1, M6PR, MARCHF1, MARCHF2, MARCHF8, MARCHF9, MCOLN1, MFSD8, MMD, NEU1, NPC1, OSTM1, PIP4P1, PIP4P2, PLA2G4E, PLA2G4F, PNPLA7, RAB12, RILP, RNF13, RNF152, SCARB2, SIDT2, SLC15A3, SLC17A5, SLC26A11, SLC29A3, SLC30A2, SLC35F6, SLC36A1, SLC48A1, SLC49A4, SLC66A1, SORT1, SPHK2, SPPL2A, TECPR1, TM9SF1, TMBIM1, TMEM106B, TMEM165, TMEM192, TMEM59, TMEM63A, TMEM74, TMEM9
3. TPCN1, TPCN2, TRIM23, TSPAN1, VAMP7, VAMP8, VPS11, VPS16, VPS18, VPS33A, VPS33B, VPS39, VTI1B, ZNRF2

Category: lysosome membrane